Pathway: nitrate reduction (denitrification)
Organism: Pseudomonas chlororaphis (Pseudomonas aureofaciens)

Class: Nitrogen metabolism

Sub-pathway: dinitrogen from nitrate
Step 2 of 4: Copper-containing nitrite reductase, gene nirK, UniProt Q06006, EC 1.7.2.1
  nitric oxide + Fe(III)-[cytochrome c] + H2O = Fe(II)-[cytochrome c] + nitrite + 2 H(+) [RHEA:15233]
  Cofactors: Cu(2+), Cu(+), FAD
  Location: Periplasm
